A KEGG ortholog group

## Functional classification
KEGG Orthology (KO) > Brite Hierarchies > Protein families: signaling and cellular processes > Proteoglycans
Proteoglycans > Extracellular matrix (ECM) proteoglycans > Others

The ortholog described above: proteoglycan peptide core protein
KEGG ortholog K06849
Symbol: PGSG

## Genes in model organisms
Homo sapiens (human): SRGN
Mus musculus (house mouse): Srgn
Rattus norvegicus (rat): Srgn
Danio rerio (zebrafish): srgn

## References
Stevens RL et al. Isolation and characterization of a cDNA that encodes the peptide core of the secretory granule proteoglycan of human promyelocytic leukemia HL-60 cells. J Biol Chem 263:7287-91 (1988) PMID:2835370
Metkar SS et al. Cytotoxic cell granule-mediated apoptosis: perforin delivers granzyme B-serglycin complexes into target cells without plasma membrane pore formation. Immunity 16:417-28 (2002) doi:10.1016/S1074-7613(02)00286-8
